Psmc3 (MGI:MGI:1098754)
Organism: Mus musculus
Type: Gene Ontology causal activity model

Annotated activities:
- Psmc3 acts causally upstream of or within blastocyst development (results in development of embryo) [mutant phenotype: PMID 10945464]